Type: antibody

Targets:
- CD3e (antibody, binding; pKd 7.6; monkey; PMID 31996389)
- CD3e [CD3E] (antibody, binding, selective; pKd 7.6; human; PMID 31996389)
- Guanylyl cyclase-C [Gucy2c] (antibody, binding; pKd 7.8; mouse; PMID 31996389)
- Guanylyl cyclase-C [GUCY2C] (antibody, binding, selective; pKd 8.1; human; PMID 31996389)
- Guanylyl cyclase-C (antibody, binding, selective; pKd 8.5; monkey; PMID 31996389)

Ligand: PF-07062119